Relations of Homo sapiens RARS1 in KEGG, through Pathway Commons
Pathway Commons derived these pairs by rule from the database's reactions. Any PMIDs belong to those reactions, and may not test the pair.

RARS1 catalyses a step that follows the step catalysed by ARG1; ASL [PMID 2263616, 6784763, 9256435, 16055448]; AZIN2; GATM; NOS3.
RARS1 catalyses a step that precedes the step catalysed by ACSL4; ACSM5; ACSS2; ADK; ADPGK; ASNS; ASS1; CARNS1; DCK; FBP1; GMPS; HLCS; LIPT1; NADSYN1; NME1; NME1-NME2; NME2; NME3; NME4; NME5; NME6; NME7; NT5C; PAPSS2; PKLR.
RARS1 catalyses a step that precedes the step catalysed by PKM; PPCS; SEPHS1; SLC27A5.